Untargeted GC-MS-Based Metabolomics for Early Detection of Colorectal Cancer
Untargeted GC-MS-Based Metabolomics for Early Detection of Colorectal Cancer. Guoxue Zhu, et al. Front Oncol. 2021;11:729512. PMC8599589, F7

Schematic diagram of the disturbed metabolic pathway related to CRC.
